Automatic matches of the figure's words to Homo sapiens gene names (unchecked): JAK1, JAK3, STAT2, TYK2, STAT5B, STAT1, STAT3, STAT4, JAK2, STAT5A, STAT6

Caption: Principles of JAK/STAT signaling. Upon binding of a cytokine to its receptor (1) conformational changes lead to JAK auto- or transphosphorylation (2) and subsequent phosphorylation of the receptor by JAKs (3). This creates binding sites for STAT molecules, which are also phosphorylated by JAKs (4). Phosphorylated STATs dimerize (5) and translocate to the nucleus, where they control transcription by directly binding to the DNA (6).
Paper: Integrating Immunologic Signaling Networks: The JAK/STAT Pathway in Colitis and Colitis-Associated Cancer. Sebastian Zundler, et al. Vaccines (Basel). 2016 Mar;4(1):5. PMC4810057, F1
Pathway figure: Principles of JAK/STAT signaling
